Pathway: L-tryptophan biosynthesis
Organism: Shewanella pealeana (strain ATCC 700345 / ANG-SQ1)

Class: Amino-acid biosynthesis

Sub-pathway: L-tryptophan from chorismate
Step 5 of 5: Tryptophan synthase beta chain, gene trpB (Spea_1586), UniProt A8H2X4, EC 4.2.1.20
  (1S,2R)-1-C-(indol-3-yl)glycerol 3-phosphate + L-serine = D-glyceraldehyde 3-phosphate + L-tryptophan + H2O [RHEA:10532]
  Cofactors: pyridoxal 5'-phosphate
  Function: The beta subunit is responsible for the synthesis of L-tryptophan from indole and L-serine.
  Evidence for the pathway: by sequence model
